Azatadine Predicted Metabolism Pathway new (PW175976)

Organism: Homo sapiens
Category: Metabolic

Summary
Metabolites of Azatadine are predicted with biotransformer.

Proteins
Cytochrome P450 3A4 (CYP3A4, P08684)

Compounds and other labels in the diagram
Azatadine; Liver

References
PMID 35536252